# GABA-specific permease (UGA4, YDL210W, UniProt P32837); also called GABA-specific transport protein

Organism: Saccharomyces cerevisiae S288C
Location: Vacuole membrane; Multi-pass membrane protein
General function: Involved in transport
Specific function: Required for high-affinity, high-specificity GABA transport. Also transports putrescine

## Metabolites
5-Aminolevulinic acid; gamma-Aminobutyric acid; hydron

## Gene Ontology
Component: membrane part; intrinsic to membrane; integral to membrane; cell part; membrane
Function: transporter activity; transmembrane transporter activity; active transmembrane transporter activity; amine transmembrane transporter activity; amino acid transmembrane transporter activity
Process: amine transport; amino acid transport; transmembrane transport; establishment of localization; transport

## References
PMID 8455553, PMID 9169867, PMID 14985124, PMID 16847258